cAMP (cpd00446) in ModelSEED biochemistry

formula C10H11N5O6P, charge -1, mass 328.0; SMILES Nc1ncnc2c1ncn2[C@@H]1O[C@@H]2COP(=O)([O-])O[C@H]2[C@H]1O; InChIKey IVOMOUWHDPKRLL-KQYNXXCUSA-M

Synonyms: 3',5'-Cyclic AMP; 3',5'-cyclic AMP; 3',5'-cyclic AMP anion; Adenosine 3',5'-cyclic phosphate; Adenosine 3',5'-phosphate; Cyclic AMP; Cyclic adenylic acid; adenosine 3',5'-cyclic monophosphate

KEGG C00575; MetaCyc CAMP; ChEBI 58165; BiGG camp

Formed in:
- ATP <=> PPi + cAMP (rxn00065, EC 4.6.1.1)
- cAMP [outside] <=> cAMP [inside] (rxn29322)
- H+ [outside] + cAMP [outside] <=> H+ [inside] + cAMP [inside] (rxn29853)
- H2O + dATP <=> PPi + 2 H+ + cAMP (rxn38856, EC 3.6.1.19)
- H2O [inside] + ATP [inside] + cAMP [inside] => ADP [inside] + Phosphate [inside] + H+ [inside] + cAMP [outside] (rxn56041)
Consumed in:
- H2O + cAMP => AMP + H+ (rxn00140, EC 3.1.4.17, 3.1.4.53)
- cAMP + PC00004 <=> CPLX0-226 (rxn28622)
- H2O + H+ + cAMP => NH3 + 3',5'-Cyclic IMP (rxn46927, EC 3.5.4.46)